Type: protein
Organism: Severe acute respiratory syndrome-related coronavirus

Targets:
- [this protein] ([this protein], Severe acute respiratory syndrome-related coronavirus) down-regulates the activity of EIF2AK2 (indirect). PMID 28158275
- [this protein] ([this protein], Severe acute respiratory syndrome-related coronavirus) down-regulates the activity of IFIH1 (indirect). PMID 28158275

Regulator: Uridylate-specific endoribonuclease
Identifier: P0C6X7-PRO_0000037321
Protein name: Replicase polyprotein 1ab